# Meclizine H1-Antihistamine Blood Vessel Constriction Action Pathway (SMP0174987, PW176674)

Organism: Homo sapiens
Category: Metabolite Pathway / Drug Action

## Description
Meclizine is an H1-antihistamine. H1-antihistamines interfere with the agonist action of histamine at the H1 receptor and are administered to attenuate inflammatory process in order to treat conditions such as allergic rhinitis, allergic conjunctivitis, and urticaria. H1-antihistamines act on H1 receptors in T-cells to inhibit the immune response, in blood vessels to constrict dilated blood vessels, and in smooth muscles of lungs and intestines to relax those muscles. Allergies causes blood vessel dilation which causes swelling (edema) and fluid leakage. Meclizine inhibits the H1 histamine receptor on blood vessel endothelial cells. This normally activates the Gq signalling cascade which activates phospholipase C which catalyzes the production of Inositol 1,4,5-trisphosphate (IP3) and Diacylglycerol (DAG). Because of the inhibition, IP3 doesn't activate the release of calcium from the sarcoplasmic reticulum, and DAG doesn't activate the release of calcium into the cytosol of the endothelial cell. This causes a low concentration of calcium in the cytosol, and it, therefore, cannot bind to calmodulin. Calcium bound calmodulin is required for the activation of the calmodulin-binding domain of nitric oxide synthase. The inhibition of nitric oxide synthesis prevents the activation of myosin light chain phosphatase. This causes an accumulation of myosin light chain-phosphate which causes the muscle to contract and the blood vessel to constrict, decreasing the swelling and fluid leakage from the blood vessels caused by allergens.

## Proteins
Protein kinase C alpha type (PRKCA, P17252); Histamine H1 receptor (HRH1, P35367); Nitric oxide synthase, endothelial (NOS3, P29474); Voltage-dependent P/Q-type calcium channel subunit alpha-1A (CACNA1A, O00555); Voltage-dependent L-type calcium channel subunit beta-1 (CACNB1, Q02641); Voltage-dependent calcium channel subunit alpha-2/delta-2 (CACNA2D2, Q9NY47); Inositol 1,4,5-trisphosphate receptor type 1 (ITPR1, Q14643); Myosin light chain 3 (MYL3, P08590); Calmodulin-1 (CALM1, P0DP23); Myosin light chain kinase, smooth muscle (MYLK, Q15746); Phospholipase; Calmodulin

## Genes in the diagram
GNAQ, PLCB1, PPP1CB

## Compounds and other labels in the diagram
Activation; Calcium; Citrulline; diacylglycerol; FAD; Flavin Mononucleotide; Histamine; Hydrogen Ion; Inhibition; Inositol 1,4,5-trisphosphate; L-Arginine; Magnesium; Manganese; Meclizine; NADP; NADPH; Nitric oxide; Oxygen; Phosphatidylinositol 4,5-bisphosphate; Protein; Tetrahydrobiopterin; Water

## References
PMID 22035879, PMID 7913608, PMID 2174351, PMID 11752352, PMID 2890562, PMID 6701456, PMID 1678430, PMID 4074605, PMID 6449094, PMID 29126136, PMID 6385987, PMID 7925473, PMID 12508121, PMID 3417683, PMID 3357795, PMID 2789520, PMID 11118617